Chlormadinone acetate (JP18/USAN)
KEGG drug D01299
Also called: Lutoral (TN)

[Properties]
* Formula: C23H29ClO4
* Exact mass: 404.1754
* Mol weight: 404.92

[Efficacy]
* Menstruation disorder agent, Prostatic hyperplasia treatment, Progesterone receptor agonist, Androgen receptor antagonist

[Targets]
* NR3C3 (PGR)
* NR3C4 (AR)

[Pathways of the targets]
* Oocyte meiosis (hsa04114)
* Progesterone-mediated oocyte maturation (hsa04914)
* Estrogen signaling pathway (hsa04915)
* Prostate cancer (hsa05215)

[Interactions]
* Drug interaction

[Class]
* Antineoplastic
* DG01591  Androgen receptor antagonist
* Hormonal agent
* DG02004  Progesterone
* DG01666  Progesterone receptor agonist

[Classification]
* Anatomical Therapeutic Chemical (ATC) classification > G GENITO URINARY SYSTEM AND SEX HORMONES > G03 SEX HORMONES AND MODULATORS OF THE GENITAL SYSTEM > G03D PROGESTOGENS > G03DB Pregnadien derivatives > G03DB06 Chlormadinone
* Therapeutic category of drugs in Japan > 2  Agents affecting individual organs > 24  Hormones > 247  Estrogen and progesterone preparations > 2478  Synthetic progestins
* Drug groups > Antineoplastic > DG01591  Androgen receptor antagonist > DG00469  Chlormadinone
* Drug groups > Hormonal agent > DG02004  Progesterone > DG00469  Chlormadinone
* Drug groups > Hormonal agent > DG01666  Progesterone receptor agonist > DG00469  Chlormadinone
* Drug classes > Antineoplastic > DG01591  Androgen receptor antagonist
* Drug classes > Endocrine and hormonal agent > DG02004  Progesterone
* Target-based classification of drugs > Nuclear receptors > Estrogen like receptors > 3-Ketosteroid receptor > NR3C3 (PGR)
* Target-based classification of drugs > Nuclear receptors > Estrogen like receptors > 3-Ketosteroid receptor > NR3C4 (AR)
* Drugs listed in the Japanese Pharmacopoeia > Chemicals

[Comment]
* Progestin, Pregnadien derivative
* Same as: C12729
* Therapeutic category: 2478
* ATC code: G03DB06
* Chemical structure group: DG00469
* Product (DG00469): D01299<JP>

[Cross-references]
* CAS: 302-22-7
* PubChem: 7848362
* LigandBox: D01299
* NIKKAJI: J5.478J
